Text mining of the figure suggests these Homo sapiens genes: TLR7, TLR9, TLR8, MYD88, IRF7, IRF3, PDC

Caption: Activation of antiviral innate immunity in CHB. Activators can be separated into modulators that systemically stimulate innate immunity (e.g., IFNs and other recombinant cytokines) and modulators that act specifically and locally (e.g., agonists of cytoplasmic PRRs, IFN signaling pathway molecules, and endosomal TLRs). Available IFN-α preparations include Intron A (IFN-α 2b; Merck) and Pegasys (pegylated IFN-α 2a; Genentech). SB 9200 (Spring Bank Pharmaceuticals) is an agonist of RIG-I. GS-9620 (Gilead Sciences), RG7854 or RO7020531 (Hoffmann-La Roche), and AL-034 (Janssen) are agonists of TLR7. GS-9688 (Gilead Sciences) is an agonist of TLR8. CpG 21798 (Pfizer) and AIC649 (AiCuris) are agonists of TLR9. Upon stimulation of PRRs or TLRs by their respective ligands, downstream signaling pathways are activated, including key molecules such as STING or MyD88, leading to the nuclear translocation of the transcription factors NF-κB, IRF3 and IRF7, and subsequent transcription of IFNs, pro-inflammatory cytokines, and ISGs. Note that the figure only indicates the main cell subsets and cellular compartments that are targeted by IFN-α and agonists but does not depict any systemically induced innate immunity by these modulators as it is known for IFN-α due to the pleiotropic nature of this cytokine.IFNAR, interferon-α/β receptor; STING; stimulator of interferon genes; IKK, Kinase involved in the upstream NF-κB signal transduction cascade; NF-κB, nuclear factor kappa-light-chain-enhancer of activated B-cells; IRF; interferon regulatory factor; IRSE, interferon-responsive sequence element; and MyD88, myeloid differentiation primary response gene 88.
Paper: Modulators of innate immunity as novel therapeutics for treatment of chronic hepatitis B. Aleksei Suslov, et al. Curr Opin Virol. 2018 Jun;30:9-17. PMC5988934, F1
Pathway figure: Activation of antiviral innate immunity in CHB
